Porphyrin and chlorophyll metabolism in Yarrowia lipolytica
Subsystem of iYali, a genome-scale metabolic model of Yarrowia lipolytica. It holds 14 reactions and 13 genes.

- H+ + L-glycine + succinyl-CoA => 5-aminolevulinate + CO2 + CoA in the mitochondrion. 5-aminolevulinate synthase (EC 2.3.1.37), encoded by YALI0C06083g. KEGG R00830. Reaction included due to orthology and bidirectional BLAST with S. cerevisiae gene, added by getModelFromHomology
- ATP + L-glutamate + tRNA(Glu) => AMP + diphosphate + Glu-tRNA(Glu) in the cytoplasm. glutamyl-tRNA synthetase (EC 6.1.1.17), encoded by YALI0E28468g. KEGG R05578. Reaction included due to orthology and bidirectional BLAST with S. cerevisiae gene, added by getModelFromHomology
- ATP + L-glutamate + tRNA(Glu), mitchondrial => AMP + diphosphate + Glu-tRNA(Glu) in the mitochondrion. glutamyl-tRNA synthetase (EC 6.1.1.17), encoded by YALI0E17919g. PMID 7607232. KEGG R05578. Reaction included due to orthology and bidirectional BLAST with S. cerevisiae gene, added by getModelFromHomology
- 2 5-aminolevulinate => H+ + 2 H2O + porphobilinogen in the cytoplasm. porphobilinogen synthase (EC 4.2.1.24), encoded by YALI0F20790g. KEGG R00036. Reaction included due to orthology and bidirectional BLAST with S. cerevisiae gene, added by getModelFromHomology
- H2O + 4 porphobilinogen => 4 ammonium + preuroporphyrinogen in the cytoplasm. hydroxymethylbilane synthase (EC 2.5.1.61), encoded by YALI0F26609g. Reaction included due to orthology and bidirectional BLAST with S. cerevisiae gene, added by getModelFromHomology
- preuroporphyrinogen => H2O + uroporphyrinogen III in the cytoplasm. uroporphyrinogen-III synthase (EC 4.2.1.75), encoded by YALI0F09449g. KEGG R03165. Reaction included due to orthology with S. cerevisiae gene, added by getModelFromHomology
- 4 H+ + uroporphyrinogen III => 4 CO2 + coproporphyrinogen III in the cytoplasm. uroporphyrinogen decarboxylase (uroporphyrinogen III) (EC 4.1.1.37), encoded by YALI0C01716g. KEGG R03197. Reaction included due to orthology and bidirectional BLAST with S. cerevisiae gene, added by getModelFromHomology
- coproporphyrinogen III + 2 H+ + oxygen => 2 CO2 + 2 H2O + protoporphyrinogen in the cytoplasm. coproporphyrinogen oxidase (O2 required) (EC 1.3.3.3), encoded by YALI0E29975g. KEGG R03220. Reaction included due to orthology and bidirectional BLAST with S. cerevisiae gene, added by getModelFromHomology
- 2 S-adenosyl-L-methionine + uroporphyrinogen III => H+ + precorrin-2 + 2 S-adenosyl-L-homocysteine in the cytoplasm. uroporphyrinogen methyltransferase (EC 2.1.1.107), encoded by YALI0A01133g. KEGG R03194. Reaction included due to orthology and bidirectional BLAST with S. cerevisiae gene, added by getModelFromHomology
- NAD + precorrin-2 => H+ + NADH + sirohydrochlorin in the cytoplasm. sirohydrochlorin dehydrogenase (EC 1.3.1.76, 4.99.1.4), encoded by YALI0E11385g. PMID 11980703. Reaction included due to orthology with S. cerevisiae gene, added by getModelFromHomology
- iron + sirohydrochlorin => 3 H+ + siroheme in the cytoplasm. sirohydrochlorin ferrochetalase (EC 1.3.1.76, 4.99.1.4), encoded by YALI0E11385g. PMID 11980703. KEGG R02864. Reaction included due to orthology with S. cerevisiae gene, added by getModelFromHomology
- 3 oxygen + 2 protoporphyrinogen => 6 H2O + 2 protoporphyrin in the mitochondrion. protoporphyrinogen oxidase (EC 1.3.3.4), encoded by YALI0D23331g. KEGG R03222. Reaction included due to orthology with S. cerevisiae gene, added by getModelFromHomology
- iron + protoporphyrin => ferroheme b + 2 H+ in the mitochondrion. ferrochelatase (EC 4.99.1.1), encoded by YALI0F19470g. KEGG R00310. Reaction included due to orthology and bidirectional BLAST with S. cerevisiae gene, added by getModelFromHomology
- farnesyl diphosphate + ferroheme b + H2O => diphosphate + heme o in the mitochondrion. Heme O synthase (EC 2.5.1.-), encoded by YALI0F23727g. PMID 11788607. KEGG R07411. Reaction included due to orthology and bidirectional BLAST with S. cerevisiae gene, added by getModelFromHomology

Genes: YALI0C06083g, YALI0E29975g, YALI0F19470g, YALI0E28468g, YALI0E17919g, YALI0F23727g, YALI0F26609g, YALI0F20790g, YALI0D23331g, YALI0E11385g, YALI0C01716g, YALI0A01133g, YALI0F09449g